A compound

Properties
  Formula: C29H35N11O17P2
  Exact mass: 871.1688
  Mol weight: 871.60

Reactions
  ATP + Guanylylpyridinol <=> this compound + Diphosphate (R13520, EC 2.7.7.110)

Name of this compound: Guanylylpyridinol adenylate
KEGG compound C23058

Cross-references
  PubChem: 513131709
